Organism: Escherichia coli K-12 MG1655
General function: response to antibiotic
Specific function: Part of the tripartite efflux system EmrYK-TolC, which confers resistance to various drugs.

## Gene Ontology
Function: cellular response to DNA damage stimulus; drug transmembrane transporter activity; integral component of membrane; plasma membrane; response to antibiotic

Protein: Probable multidrug resistance protein EmrK (emrK, b2368, UniProt P52599)